RHEA:63072: 3 malonyl-CoA + acetyl-CoA + 3 H(+) = orcinol + 4 CO2 + 4 CoA

Left side:
- 3 x malonyl-CoA [malonyl-CoA(5−)]: CHEBI:57384; formula C24H33N7O19P3S, charge -5; SMILES CC(C)(COP(=O)([O-])OP(=O)([O-])OC[C@H]1O[C@@H](n2cnc3c(N)ncnc32)[C@H](O)[C@@H]1OP(=O)([O-])[O-])[C@@H](O)C(=O)NCCC(=O)NCCSC(=O)CC(=O)[O-]
- 3 x H(+) [hydron]: CHEBI:15378; formula H, charge 1; SMILES [H+]
- acetyl-CoA [acetyl-CoA(4−)]: CHEBI:57288; formula C23H34N7O17P3S, charge -4; SMILES CC(=O)SCCNC(=O)CCNC(=O)[C@H](O)C(C)(C)COP(=O)([O-])OP(=O)([O-])OC[C@H]1O[C@@H](n2cnc3c(N)ncnc32)[C@H](O)[C@@H]1OP(=O)([O-])[O-]
Right side:
- orcinol: CHEBI:16536; formula C7H8O2, charge 0; SMILES Cc1cc(O)cc(O)c1
- 4 x CO2 [carbon dioxide]: CHEBI:16526; formula CO2, charge 0; SMILES O=C=O
- 4 x CoA [coenzyme A(4−)]: CHEBI:57287; formula C21H32N7O16P3S, charge -4; SMILES CC(C)(COP(=O)([O-])OP(=O)([O-])OC[C@H]1O[C@@H](n2cnc3c(N)ncnc32)[C@H](O)[C@@H]1OP(=O)([O-])[O-])[C@@H](O)C(=O)NCCC(=O)NCCS
Reaction SMILES (left to right): CC(C)(COP(=O)([O-])OP(=O)([O-])OC[C@H]1O[C@@H](N2C=NC3=C2N=CN=C3N)[C@H](O)[C@@H]1OP(=O)([O-])[O-])[C@@H](O)C(=O)NCCC(=O)NCCSC(=O)CC(=O)[O-].CC(C)(COP(=O)([O-])OP(=O)([O-])OC[C@H]1O[C@@H](N2C=NC3=C2N=CN=C3N)[C@H](O)[C@@H]1OP(=O)([O-])[O-])[C@@H](O)C(=O)NCCC(=O)NCCSC(=O)CC(=O)[O-].CC(C)(COP(=O)([O-])OP(=O)([O-])OC[C@H]1O[C@@H](N2C=NC3=C2N=CN=C3N)[C@H](O)[C@@H]1OP(=O)([O-])[O-])[C@@H](O)C(=O)NCCC(=O)NCCSC(=O)CC(=O)[O-].CC(=O)SCCNC(=O)CCNC(=O)[C@H](O)C(C)(C)COP(=O)([O-])OP(=O)([O-])OC[C@H]1O[C@@H](N2C=NC3=C2N=CN=C3N)[C@H](O)[C@@H]1OP(=O)([O-])[O-].[H+].[H+].[H+]>>CC1=CC(O)=CC(O)=C1.O=C=O.O=C=O.O=C=O.O=C=O.CC(C)(COP(=O)([O-])OP(=O)([O-])OC[C@H]1O[C@@H](N2C=NC3=C2N=CN=C3N)[C@H](O)[C@@H]1OP(=O)([O-])[O-])[C@@H](O)C(=O)NCCC(=O)NCCS.CC(C)(COP(=O)([O-])OP(=O)([O-])OC[C@H]1O[C@@H](N2C=NC3=C2N=CN=C3N)[C@H](O)[C@@H]1OP(=O)([O-])[O-])[C@@H](O)C(=O)NCCC(=O)NCCS.CC(C)(COP(=O)([O-])OP(=O)([O-])OC[C@H]1O[C@@H](N2C=NC3=C2N=CN=C3N)[C@H](O)[C@@H]1OP(=O)([O-])[O-])[C@@H](O)C(=O)NCCC(=O)NCCS.CC(C)(COP(=O)([O-])OP(=O)([O-])OC[C@H]1O[C@@H](N2C=NC3=C2N=CN=C3N)[C@H](O)[C@@H]1OP(=O)([O-])[O-])[C@@H](O)C(=O)NCCC(=O)NCCS
Status: approved, chemically balanced.

Enzymes curated in Swiss-Prot (1 proteins, 1 organisms):
- Rhododendron dauricum (Azalea daurica): ORS, Orcinol synthase (A0A2Z5QKZ7; physiological direction left-to-right; experimental; PMID:27729920)

Literature: PMID:27729920
